Glycerides
Mus musculus, Comparative Toxicogenomics Database, MeSH D005989

Effects on cell and tissue processes:
- [Paraquat results in decreased acylglycerol homeostasis] which results in increased abundance of Glycerides, in Mesencephalon (PMID 36108500)
- [sodium arsenite results in decreased acylglycerol homeostasis] which results in increased abundance of Glycerides, in Serum (PMID 31532247)
